OptFlux repository model iIN800: Phospholipid biosynthesis
Organism: Saccharomyces cerevisiae S288C
53 reactions and 41 genes.

1. Probable 1-acyl-sn-glycerol-3-phosphate acyltransferase, EC 2.3.1.51
   acyl-sn-glycerol 3-phosphates_C4H8O7PR + acyl CoAs => coenzyme A_C21H36N7O16P3S + phosphatidate_C5H7O8PR2  (cytosol)
   Genes: SLC1 [YDL052C]

2. Diacylglycerol pyrophosphate phosphatase 1, EC 3.1.3.-
   phosphatidate_C5H7O8PR2 => diglycerides_C5H6O5R2 + phosphate_H3O4P  (cytosol)
   Genes: DPP1 [YDR284C]

3. Choline/ethanolaminephosphotransferase 1, EC 2.7.8.1
   diglycerides_C5H6O5R2 + CDP-ethanolamine_C11H20N4O11P2 <=> phosphatidylethanolamines_C7H12NO8PR2 + CMP_C9H14N3O8P  (cytosol)
   Genes: EPT1 [YHR123W]

4. CDP-diacylglycerol--serine O-phosphatidyltransferase, EC 2.7.8.8
   L-serine_C3H7NO3 + CDP-diacylglycerol_C14H19N3O15P2R2 <=> phosphatidylserine_C8H12NO10PR2 + CMP_C9H14N3O8P  (cytosol)
   Genes: CHO1 [YER026C]

5. Phosphatidylserine decarboxylase proenzyme 2, EC 4.1.1.65
   phosphatidylserine_C8H12NO10PR2 => phosphatidylethanolamines_C7H12NO8PR2 + CO2_CO2  (cytosol)
   Genes: PSD2 [YGR170W]

6. Phosphatidylethanolamine N-methyltransferase, EC 2.1.1.17
   phosphatidylethanolamines_C7H12NO8PR2 + S-adenosyl-L-methionine_C15H22N6O5S => S-adenosyl-L-homocysteine_C14H20N6O5S + phosphatidyl-N-methylethanolamine_C8H14NO8PR2  (cytosol)
   Genes: CHO2 [YGR157W]

7. Methylene-fatty-acyl-phospholipid synthase, EC 2.1.1.16
   S-adenosyl-L-methionine_C15H22N6O5S + phosphatidyl-N-methylethanolamine_C8H14NO8PR2 => phosphatidyl-N-dimethylethanolamine_C9H16NO8PR2 + S-adenosyl-L-homocysteine_C14H20N6O5S  (cytosol)
   Genes: OPI3 [YJR073C]

8. Methylene-fatty-acyl-phospholipid synthase, EC 2.1.1.16
   S-adenosyl-L-methionine_C15H22N6O5S + phosphatidyl-N-dimethylethanolamine_C9H16NO8PR2 => S-adenosyl-L-homocysteine_C14H20N6O5S + phosphatidylcholines_C10H19NO8PR2  (cytosol)
   Genes: OPI3 [YJR073C]

9. Lysophospholipase NTE1, EC 3.1.1.5
   phosphatidylcholines_C10H19NO8PR2 => acyl acids + glycerophosphatidylcholine  (cytosol)
   Genes: NTE1 [YML059C]

10. Sporulation-specific protein 22
   2 phosphatidylcholines_C10H19NO8PR2 => acyl acids + glycerophosphatidylcholine + lysophosphatidylcholine_C10H22NO7P  (cytosol)
   Genes: SPO22 [YIL073C]

11. Lysophospholipase 1, EC 3.1.1.5
   lysophosphatidylcholine_C10H22NO7P => acyl acids + glycerophosphatidylcholine  (cytosol)
   Genes: PLB1 [YMR008C]

12. Lysophospholipase 2, EC 3.1.1.5
   lysophosphatidylcholine_C10H22NO7P => acyl acids + glycerophosphatidylcholine  (cytosol)
   Genes: PLB2 [YMR006C]

13. Lysophospholipase 3, EC 3.1.1.5
   lysophosphatidylcholine_C10H22NO7P => acyl acids + glycerophosphatidylcholine  (cytosol)
   Genes: PLB3 [YOL011W]

14. Cholinephosphotransferase 1, EC 2.7.8.2
   diglycerides_C5H6O5R2 + CDP-choline_C14H26N4O11P2 => CMP_C9H14N3O8P + phosphatidylcholines_C10H19NO8PR2  (cytosol)
   Genes: CPT1 [YNL130C]

15. Phosphatidate cytidylyltransferase, EC 2.7.7.41
   phosphatidate_C5H7O8PR2 + CTP_C9H16N3O14P3 <=> diphosphate_H4O7P2 + CDP-diacylglycerol_C14H19N3O15P2R2  (cytosol)
   Genes: CDS1 [YBR029C]

16. CDP-diacylglycerol--inositol 3-phosphatidyltransferase, EC 2.7.8.11
   myo-inositol_C6H12O6 + CDP-diacylglycerol_C14H19N3O15P2R2 => 1-phosphatidyl-1D-myo-inositols_C11H17O13PR2 + CMP_C9H14N3O8P  (cytosol)
   Genes: PIS1 [YPR113W]

17. Phosphatidylinositol 4-kinase LSB6, EC 2.7.1.67
   1-phosphatidyl-1D-myo-inositols_C11H17O13PR2 + ATP_C10H16N5O13P3 => ADP_C10H15N5O10P2 + 1-phosphatidyl-1D-myo-inositol 4-phosphates_C11H18O16P2R2  (cytosol)
   Genes: LSB6 [YJL100W]

18. Phosphoinositide phosphatase SAC1
   1-phosphatidyl-1D-myo-inositol 4-phosphates_C11H18O16P2R2 => 1-phosphatidyl-1D-myo-inositols_C11H17O13PR2 + phosphate_H3O4P  (cytosol)
   Genes: SAC1 [YKL212W]

19. Phosphatidylinositol 3-kinase VPS34, EC 2.7.1.137
   1-phosphatidyl-1D-myo-inositols_C11H17O13PR2 + ATP_C10H16N5O13P3 => 1-phosphatidyl-1D-myo-inositol 3-phosphates_C11H18O16P2R2 + ADP_C10H15N5O10P2  (cytosol)
   Genes: VPS34 [YLR240W]

20. Phosphoinositide phosphatase SAC1
   1-phosphatidyl-1D-myo-inositol 3-phosphates_C11H18O16P2R2 => 1-phosphatidyl-1D-myo-inositols_C11H17O13PR2 + phosphate_H3O4P  (cytosol)
   Genes: SAC1 [YKL212W]

21. Phosphatidylinositol 4-kinase PIK1, EC 2.7.1.67
   1-phosphatidyl-1D-myo-inositols_C11H17O13PR2 + ATP_C10H16N5O13P3 => ADP_C10H15N5O10P2 + 1-phosphatidyl-1D-myo-inositol 4-phosphates_C11H18O16P2R2  (cytosol)
   Genes: PIK1 [YNL267W]

22. Inositol-1,4,5-trisphosphate 5-phosphatase, EC 3.1.3.56
   1-phosphatidyl-1D-myo-inositol 4-phosphates_C11H18O16P2R2 => 1-phosphatidyl-1D-myo-inositols_C11H17O13PR2 + phosphate_H3O4P  (cytosol)
   Genes: INP52 [YNL106C]

23. Phosphatidylinositol kinase homolog TOR1, EC 2.7.11.1
   1-phosphatidyl-1D-myo-inositols_C11H17O13PR2 + ATP_C10H16N5O13P3 => 1-phosphatidyl-1D-myo-inositol 3-phosphates_C11H18O16P2R2 + ADP_C10H15N5O10P2  (cytosol)
   Genes: TOR1 [YJR066W]

24. Inositol-1,4,5-trisphosphate 5-phosphatase, EC 3.1.3.56
   1-phosphatidyl-1D-myo-inositol 3-phosphates_C11H18O16P2R2 => 1-phosphatidyl-1D-myo-inositols_C11H17O13PR2 + phosphate_H3O4P  (cytosol)
   Genes: INP52 [YNL106C]

25. Phosphatidylinositol 4-kinase TOR2, EC 2.7.11.1
   1-phosphatidyl-1D-myo-inositols_C11H17O13PR2 + ATP_C10H16N5O13P3 => 1-phosphatidyl-1D-myo-inositol 3-phosphates_C11H18O16P2R2 + ADP_C10H15N5O10P2  (cytosol)
   Genes: TOR2 [YKL203C]

26. Inositol-1,4,5-trisphosphate 5-phosphatase 3, EC 3.1.3.36
   1-phosphatidyl-1D-myo-inositol 3-phosphates_C11H18O16P2R2 => 1-phosphatidyl-1D-myo-inositols_C11H17O13PR2 + phosphate_H3O4P  (cytosol)
   Genes: INP53 [YOR109W]

27. Phosphatidylinositol 4-kinase STT4, EC 2.7.1.67
   1-phosphatidyl-1D-myo-inositols_C11H17O13PR2 + ATP_C10H16N5O13P3 => ADP_C10H15N5O10P2 + 1-phosphatidyl-1D-myo-inositol 4-phosphates_C11H18O16P2R2  (cytosol)
   Genes: STT4 [YLR305C]

28. Inositol-1,4,5-trisphosphate 5-phosphatase 3, EC 3.1.3.36
   1-phosphatidyl-1D-myo-inositol 4-phosphates_C11H18O16P2R2 => 1-phosphatidyl-1D-myo-inositols_C11H17O13PR2 + phosphate_H3O4P  (cytosol)
   Genes: INP53 [YOR109W]

29. Probable phosphatidylinositol-4-phosphate 5-kinase MSS4, EC 2.7.1.68
   ATP_C10H16N5O13P3 + 1-phosphatidyl-1D-myo-inositol 4-phosphates_C11H18O16P2R2 => ADP_C10H15N5O10P2 + 1-phosphatidyl-1D-myo-inositol 4,5-bisphosphates_C11H19O19P3R2  (cytosol)
   Genes: MSS4 [YDR208W]

30. Inositol-1,4,5-trisphosphate 5-phosphatase, EC 3.1.3.56
   1-phosphatidyl-1D-myo-inositol 4,5-bisphosphates_C11H19O19P3R2 => phosphate_H3O4P + 1-phosphatidyl-1D-myo-inositol 4-phosphates_C11H18O16P2R2  (cytosol)
   Genes: INP52 [YNL106C]

31. 1-phosphatidylinositol-4,5-bisphosphate phosphodiesterase 1, EC 3.1.4.11
   1-phosphatidyl-1D-myo-inositol 4,5-bisphosphates_C11H19O19P3R2 => diglycerides_C5H6O5R2 + 1D-myo-inositol 1,4,5-trisphosphate_C6H15O15P3  (cytosol)
   Genes: PLC1 [YPL268W]

32. Inositol-1,4,5-trisphosphate 5-phosphatase 3, EC 3.1.3.36
   1-phosphatidyl-1D-myo-inositol 4,5-bisphosphates_C11H19O19P3R2 => phosphate_H3O4P + 1-phosphatidyl-1D-myo-inositol 4-phosphates_C11H18O16P2R2  (cytosol)
   Genes: INP53 [YOR109W]

33. Phosphatidylinositol 4,5-bisphosphate 5-phosphatase, EC 3.1.3.-
   1-phosphatidyl-1D-myo-inositol 4,5-bisphosphates_C11H19O19P3R2 => phosphate_H3O4P + 1-phosphatidyl-1D-myo-inositol 4-phosphates_C11H18O16P2R2  (cytosol)
   Genes: INP51 [YIL002C]

34. Inositol-1,4,5-trisphosphate 5-phosphatase 4, EC 3.1.3.36
   1-phosphatidyl-1D-myo-inositol 4,5-bisphosphates_C11H19O19P3R2 => phosphate_H3O4P + 1-phosphatidyl-1D-myo-inositol 4-phosphates_C11H18O16P2R2  (cytosol)
   Genes: INP54 [YOL065C]

35. 1-phosphatidylinositol-3-phosphate 5-kinase FAB1, EC 2.7.1.150
   1-phosphatidyl-1D-myo-inositol 3-phosphates_C11H18O16P2R2 + ATP_C10H16N5O13P3 => 1-phosphatidyl-1D-myo-inositol 3,5-bisphosphates_C11H19O19P3R2 + ADP_C10H15N5O10P2  (cytosol)
   Genes: FAB1 [YFR019W]

36. Phosphoinositide phosphatase SAC1
   1-phosphatidyl-1D-myo-inositol 3,5-bisphosphates_C11H19O19P3R2 => 1-phosphatidyl-1D-myo-inositol 3-phosphates_C11H18O16P2R2 + phosphate_H3O4P  (cytosol)
   Genes: SAC1 [YKL212W]

37. Inositol-1,4,5-trisphosphate 5-phosphatase, EC 3.1.3.56
   1-phosphatidyl-1D-myo-inositol 3,5-bisphosphates_C11H19O19P3R2 => 1-phosphatidyl-1D-myo-inositol 3-phosphates_C11H18O16P2R2 + phosphate_H3O4P  (cytosol)
   Genes: INP52 [YNL106C]

38. Polyphosphoinositide phosphatase, EC 3.1.3.-
   1-phosphatidyl-1D-myo-inositol 3,5-bisphosphates_C11H19O19P3R2 => 1-phosphatidyl-1D-myo-inositol 3-phosphates_C11H18O16P2R2 + phosphate_H3O4P  (cytosol)
   Genes: FIG4 [YNL325C]

39. Inositol-1,4,5-trisphosphate 5-phosphatase 3, EC 3.1.3.36
   1-phosphatidyl-1D-myo-inositol 3,5-bisphosphates_C11H19O19P3R2 => 1-phosphatidyl-1D-myo-inositol 3-phosphates_C11H18O16P2R2 + phosphate_H3O4P  (cytosol)
   Genes: INP53 [YOR109W]

40. Inositol-3-phosphate synthase, EC 5.5.1.4
   alpha-D-glucose 6-phosphate_C6H13O9P => 1D-myo-inositol 3-phosphate_C6H13O9P  (cytosol)
   Genes: INO1 [YJL153C]

41. Inositol monophosphatase 1, EC 3.1.3.25
   1D-myo-inositol 3-phosphate_C6H13O9P => myo-inositol_C6H12O6 + phosphate_H3O4P  (cytosol)
   Genes: INM1 [YHR046C]

42. Inositol-pentakisphosphate 2-kinase, EC 2.7.1.158
   myo-inositol_C6H12O6 + 6 ATP_C10H16N5O13P3 => myo-inositol hexakisphosphate_C6H18O24P6 + 6 ADP_C10H15N5O10P2  (cytosol)
   Genes: IPK1 [YDR315C]

43. Choline kinase, EC 2.7.1.32
   choline_C5H14NO + ATP_C10H16N5O13P3 => choline phosphate_C5H14NO4P + ADP_C10H15N5O10P2  (cytosol)
   Genes: CKI1 [YLR133W]

44. Choline-phosphate cytidylyltransferase, EC 2.7.7.15
   choline phosphate_C5H14NO4P + CTP_C9H16N3O14P3 => CDP-choline_C14H26N4O11P2 + diphosphate_H4O7P2  (cytosol)
   Genes: PCT1 [YGR202C]

45. Lipid phosphate phosphatase 1, EC 3.1.3.-
   diacylglycerol pyrophosphate => phosphatidate_C5H7O8PR2 + phosphate_H3O4P  (cytosol)
   Genes: LPP1 [YDR503C]

46. Phosphatidate cytidylyltransferase, EC 2.7.7.41
   phosphatidate_C5H7O8PR2 + CTP_C9H16N3O14P3 <=> CDP-diacylglycerol_C14H19N3O15P2R2 + diphosphate_H4O7P2  (mitochondria)
   Genes: CDS1 [YBR029C]

47. Cardiolipin synthetase, EC 2.7.8.-
   phosphatidylglycerol_C8H13O10PR2 + CDP-diacylglycerol_C14H19N3O15P2R2 => cardiolipin_C13H18O17P2R4 + CMP_C9H14N3O8P  (mitochondria)
   Genes: CRD1 [YDL142C]

48. CDP-diacylglycerol--serine O-phosphatidyltransferase, EC 2.7.8.8
   L-serine_C3H7NO3 + CDP-diacylglycerol_C14H19N3O15P2R2 <=> phosphatidylserine_C8H12NO10PR2 + CMP_C9H14N3O8P  (mitochondria)
   Genes: CHO1 [YER026C]

49. CDP-diacylglycerol--glycerol-3-phosphate 3-phosphatidyltransferase, EC 2.7.8.5
   sn-glycerol 3-phosphate_C3H9O6P + CDP-diacylglycerol_C14H19N3O15P2R2 <=> phosphatidylglycerophosphate_C8H14O13P2R2 + CMP_C9H14N3O8P  (mitochondria)
   Genes: PGS1 [YCL004W]

50. Phosphatidylglycerol phosphate phosphatase A, EC 3.1.3.27
   phosphatidylglycerophosphate_C8H14O13P2R2 => phosphatidylglycerol_C8H13O10PR2 + phosphate_H3O4P  (mitochondria)

51. Phosphatidylserine decarboxylase proenzyme 1, mitochondrial, EC 4.1.1.65
   phosphatidylserine_C8H12NO10PR2 => phosphatidylethanolamines_C7H12NO8PR2 + CO2_CO2  (mitochondria)
   Genes: PSD1 [YNL169C]

52. Ethanolamine kinase, EC 2.7.1.82
   ethanolamine_C2H7NO + ATP_C10H16N5O13P3 => ethanolamine phosphate_C2H8NO4P + ADP_C10H15N5O10P2  (cytosol)
   Genes: EKI1 [YDR147W]

53. Ethanolamine-phosphate cytidylyltransferase, EC 2.7.7.14
   ethanolamine phosphate_C2H8NO4P + CTP_C9H16N3O14P3 => CDP-ethanolamine_C11H20N4O11P2 + diphosphate_H4O7P2  (cytosol)
   Genes: ECT1 [YGR007W]